taxifolin
Homo sapiens, Comparative Toxicogenomics Database, MeSH C003377

Taxifolin results in increased expression of mRNA:
- DCC, GAS6, GDF15, GSTM1, NQO1, TRAF3, TXNRD1, XPA, XRCC4 (PMID 17541156)
- CYP1A1 (PMID 22422552)
- UGT1A1 (PMID 29584932)

Taxifolin results in decreased expression of mRNA:
- CCNA1, CDC25A, CYP2E1, EGF, FGF18, FGF3, JUN, PDGFB, RASA1 (PMID 17541156)

Taxifolin results in increased expression of protein:
- HMOX1, NFE2L2 (PMID 16799064)
- APOA1 (PMID 11108730)
- CYP1A1 (PMID 29584932)

Taxifolin results in decreased activity of protein:
- ABCC1 (PMID 15041478)
- CAT (PMID 38574953)
- MTTP (PMID 15380446)

Taxifolin results in decreased phosphorylation of protein:
- PRKAA1, PRKAA2 (PMID 23691032)

Taxifolin results in decreased expression of protein:
- APOB (PMID 11108730)

Taxifolin results in decreased secretion of protein:
- APOB (PMID 15380446)

Taxifolin results in increased activity of protein:
- NQO1 (PMID 17541156)

Taxifolin binds to protein:
- POTEE (PMID 33765217)

Taxifolin results in increased phosphorylation of protein:
- PPARA (PMID 23691032)

Interactions in context:
- taxifolin promotes the reaction [Elacridar inhibits the reaction [ABCB1 protein results in decreased uptake of Rhodamine 123]] (PMID 34217736)
- taxifolin inhibits the reaction [ABCC1 protein affects the export of S-(2,4-dinitrophenyl)glutathione] (PMID 15041478)
- taxifolin binds to and results in increased activity of ADIPOR2 protein (PMID 23691032)
- AHR gene mutant form inhibits the reaction [taxifolin results in increased expression of CYP1A1 mRNA] (PMID 29584932)
- AHR gene mutant form inhibits the reaction [taxifolin results in increased expression of UGT1A1 mRNA] (PMID 29584932)
- taxifolin inhibits the reaction [Hydrogen Peroxide results in increased activity of CAT protein] (PMID 38574953)
- taxifolin inhibits the reaction [IFNG protein results in increased expression of ICAM1 mRNA] (PMID 12044887, 19103272)
- taxifolin inhibits the reaction [IFNG protein results in increased expression of ICAM1 protein] (PMID 12044887, 19103272)
- taxifolin inhibits the reaction [IFNG protein results in increased activity of and results in increased localization of STAT1 protein] (PMID 12044887)
- taxifolin inhibits the reaction [IFNG protein results in increased phosphorylation of MAPK8 protein] (PMID 12044887)
- taxifolin inhibits the reaction [Hydrogen Peroxide results in increased expression of IL1B protein] (PMID 38574953)
- taxifolin inhibits the reaction [Hydrogen Peroxide results in increased expression of IL6 protein] (PMID 38574953)
- taxifolin inhibits the reaction [XDH protein results in increased chemical synthesis of Superoxides] (PMID 19555678)

Effects on cell and tissue processes:
- taxifolin inhibits the reaction [[Hydrogen Peroxide results in increased detection of oxidative stress] which results in increased abundance of Malondialdehyde], in Trophoblasts, Cell Line (PMID 38574953)
- taxifolin inhibits the reaction [[Hydrogen Peroxide results in increased detection of oxidative stress] which results in increased abundance of Nitrites], in Trophoblasts, Cell Line (PMID 38574953)
- taxifolin inhibits the reaction [[Hydrogen Peroxide results in increased detection of oxidative stress] which results in increased lactate dehydrogenase activity], in Trophoblasts, Cell Line, Extracellular Fluid (PMID 38574953)
- taxifolin inhibits the reaction [[Hydrogen Peroxide results in increased detection of oxidative stress] which results in increased protein oxidation], in Trophoblasts, Cell Line (PMID 38574953)
- taxifolin inhibits the reaction [Hydrogen Peroxide results in increased glutathione peroxidase activity], in Trophoblasts, Cell Line (PMID 38574953)
- taxifolin inhibits the reaction [Hydrogen Peroxide results in increased lactate dehydrogenase activity], in Trophoblasts, Cell Line, Extracellular Fluid (PMID 38574953)
- taxifolin inhibits the reaction [[Hydrogen Peroxide results in increased lipid oxidation] which results in increased abundance of Malondialdehyde], in Trophoblasts, Cell Line (PMID 38574953)
- taxifolin inhibits the reaction [Hydrogen Peroxide results in increased protein oxidation], in Trophoblasts, Cell Line (PMID 38574953)
- [Ribavirin affects quercetin metabolic process] which results in increased abundance of taxifolin, in Lung, Cell Line, Tumor (PMID 36529159)
- taxifolin results in decreased reactive oxygen species biosynthetic process, in Hep G2 Cells (PMID 19958256)
- taxifolin inhibits the reaction [[Hydrogen Peroxide affects reactive oxygen species metabolic process] which results in increased abundance of Reactive Oxygen Species], in Trophoblasts, Cell Line (PMID 38574953)
- taxifolin inhibits the reaction [Hydrogen Peroxide results in increased superoxide dismutase activity], in Trophoblasts, Cell Line (PMID 38574953)
